# cycloaraneosene synthase
KEGG ortholog K22542
Symbol: SDNA
EC: 4.2.3.191

Functional classification:
- KEGG Orthology (KO) > Not Included in Pathway or Brite > Unclassified: metabolism > Enzymes with EC numbers
- Enzymes > 4. Lyases > 4.2  Carbon-oxygen lyases > 4.2.3  Acting on phosphates > 4.2.3.191  cycloaraneosene synthase

References:
- Kudo F et al. Genome mining of the sordarin biosynthetic gene cluster from Sordaria araneosa Cain ATCC 36386: characterization of cycloaraneosene synthase and GDP-6-deoxyaltrose transferase. J Antibiot (Tokyo) 69:541-8 (2016) PMID:27072286
